# CUL7
Organism: Homo sapiens

Complexes listed under this subunit:
1. ANKRA2-CCDC8-OBSL1-CUL7 complex: OBSL1, CUL7, CCDC8, ANKRA2 [CORUM; PMID 25752541]
2. 3M core complex: OBSL1, CUL7, CCDC8 [CORUM, ComplexPortal; PMID 12923550, 8061611, 31343991, 4065410, 14755292, 24793695]